# PhrR regulon

Organism: Pseudomonas putida KT2440
Source: RegPrecise 3
Regulator type: Transcription factor
Regulation mode: repressor
Size: 15 genes in 5 operons
Method: comparative genomics reconstruction; positions are relative to the first gene's start codon

Regulated operons:
Operon COG3380
  Site: TATACATAATTTTGGCATTGTACA at -74 (score 5.8)
  COG3380 (PP0742): Predicted NAD/FAD-dependent oxidoreductase
Operon COG1090-hemH
  Site: TGTACAATGCCAAAATTATGTATA at -136 (score 5.3)
  COG1090 (PP0743): Predicted nucleoside-diphosphate sugar epimerase
  hemH (PP0744): Ferrochelatase, protoheme ferro-lyase (EC 4.99.1.1)
Operon PP2511-folE
  Sites: TATACAAAAACTTGTACAAGCATG at -35 (score 4.7); TGTACAAGCATGAGAGGTTGTACA at -23 (score 5.1)
  PP2511: Cell division inhibitor
  folE (PP2512): GTP cyclohydrolase I (EC 3.5.4.16) type 1
Operon COG3272-phrR-phr-PF00106
  Sites: TATACAAAAATACTAGTTTGCATA at -95 (score 5.6); TGTACAAGTTTCGAGTCACGTACA at -45 (score 5)
  COG3272 (PP0741): COG1683: Uncharacterized conserved protein / COG3272: Hypothetical protein YbgA
  phrR (PP0740): Transcriptional regulator, MerR family, associated with photolyase
  phr (PP0739): Deoxyribodipyrimidine photolyase (EC 4.1.99.3)
  PF00106 (PP0738): Oxidoreductase, short-chain dehydrogenase/reductase family (EC 1.1.1.-)
Operon PF07366-PF00106-PF01593-PF07103-PF02353-PF11086
  Sites: TATACAAGACCGTTGACTTGTATA at -94 (score 6.1); TGTACAACAATTCAATTTTGTACA at -43 (score 5.7)
  PF07366 (PP2738): Protein of unknown function DUF1486
  PF00106 (PP2737): Oxidoreductase, short-chain dehydrogenase/reductase family (EC 1.1.1.-)
  PF01593 (PP2736): Flavin containing amine oxidoreductase
  PF07103 (PP2735): Protein of unknown function DUF1365
  PF02353 (PP2734): S-adenosyl-L-methionine dependent methyltransferase, similar to cyclopropane-fatty-acyl-phospholipid synthase
  PF11086 (PP2733): Protein of unknown function DUF2878

Biological process: Light-dependent DNA repair
Effector: Blue light; Adenosylcobalamin
Regulator family: MerR
Regulator locus tag: PP0740
Regulog: PhrR - Pseudomonadaceae
